Type: protein
Organism: Homo sapiens

Curated causal relations that act on it:
- PP1 (protein family: PPP1CC, PPP1CA, PPP1CB) up-regulates [this protein] by dephosphorylation at Thr283 (QGPSQTStPTDVTAI).
  Evidence (PMID 16331257; Homo sapiens): These results support the hypothesis that pp1 constitutively keeps cyclin d3 in a stable, dephosphorylated state
- PPP1CA (Serine/threonine-protein phosphatase PP1-alpha catalytic subunit) up-regulates [this protein] by dephosphorylation at Thr283 (QGPSQTStPTDVTAI).
  Evidence (PMID 16331257; Homo sapiens): These results support the hypothesis that pp1 constitutively keeps cyclin d3 in a stable, dephosphorylated state
- MYOD1 (Myoblast determination protein 1) increases the expression of [this protein] by transcriptional regulation.
  Evidence (PMID 10373569; Mus musculus): Here we report that, at the onset of differentiation, activation by MyoD of the Rb, p21, and cyclin D3 genes occurs in the absence of new protein synthesis and with the requirement of the p300 transcriptional coactivator.
- FBXL2 (F-box/LRR-repeat protein 2) destabilizes [this protein] by binding.
  Evidence (PMID 22024926; Homo sapiens, A-549 cell): Here, we show that a relatively new E3 ligase component belonging to the SCF (Skip-Cullin1-F-box protein) E3 ligase family, SCF (FBXL2) , impairs cell proliferation by mediating cyclin D3 polyubiquitination and degradation.
- 4-(2,6-dichlorobenzamido)-N-(piperidin-4-yl)-pyrazole-3-carboxamide (chemical) down-regulates [this protein] by chemical inhibition.
  Evidence (Other; Homo sapiens; Selleck)
- GSK3B (Glycogen synthase kinase-3 beta) down-regulates [this protein] by phosphorylation at Thr283 (QGPSQTStPTDVTAI).
  Evidence (PMID 16331257; Homo sapiens): We have previously shown that both basal and camp-induced degradation of cyclin d3 in reh cells is dependent on thr-283 phosphorylation by glycogen synthase kinase-3beta (gsk-3beta).
- MAPK11 (Mitogen-activated protein kinase 11) destabilizes [this protein] by phosphorylation at Thr283 (QGPSQTStPTDVTAI).
  Evidence (PMID 15326477; Homo sapiens): P38SAPK2 phosphorylates cyclin D3 at Thr-283 and targets it for proteasomal degradation.
- ROBO (protein family: ROBO4, ROBO3, ROBO2, ROBO1) down-regulates [this protein] by phosphorylation at Thr283 (QGPSQTStPTDVTAI).
  Evidence (PMID 15326477; Homo sapiens, T-lymphocyte): P38sapk2 phosphorylates cyclin d3 at thr-283 and targets it for proteasomal degradation
- Cullin 1-RBX1-Skp1 (complex: RBX1, SKP1, CUL1) destabilizes [this protein] by polyubiquitination.
  Evidence (PMID 22024926; Homo sapiens, A-549 cell): Here, we show that a relatively new E3 ligase component belonging to the SCF (Skip-Cullin1-F-box protein) E3 ligase family, SCF (FBXL2) , impairs cell proliferation by mediating cyclin D3 polyubiquitination and degradation.

Regulated entity: CCND3
Identifier: P30281
Protein name: G1/S-specific cyclin-D3